Candidate Homo sapiens genes, from OCR of the figure and alias matching: MAL, PCCA, PCCB, FH

Caption: (A) Energy metabolism in anaerobic mitochondria of F. hepatica by malate dismutase. While the classical anaerobic fermentation to lactate is present (enzymes indicated in gray) when oxygen tension is low, the malate dismutation pathway is preferred (blue arrows). Phosphenol pyruvate reduction to malate occurs in the cytoplasm (orange). Within the mitochondria, part of the malate is oxidized to acetate (yellow) while other fraction reduced to succinate and further transformed to propionate (blue). Genes predicted for key enzymes involved in anaerobic respiration are indicated. Abbreviations: PEP, phosphenolpyruvate; OXAC, oxaloacetate; MAL, malate; FUM, fumarate; SUCC, succinate; PYR, pyruvate; AcCoA, acetyl-CoA; CITR, citrate. Enzymes indicated are: PK, pyruvate kinase; LDH, lactate dehydrogenase, PEPCK, phosphenolpyruvate carboxykinase (ATP dependent); MDH, malate dehydrogenase; ME, malic enzyme; PDH, pyruvate dehydrogenase; ASCT, acetate:succinate CoA-transferase; SCS, succinyl-CoA synthetase; FH, fumarate hydratase; FRD, fumarate reductase; SDH, succinate dehydrogenase, MMM methylmalonyl-CoA mutase; PCC, propionyl-CoA carboxylase. (B) Parasite specific enzyme usage in TCA cycle. The KEGG module for TCA cycle (M00009) is shown with groups of orthologous enzymes indicated using KEGG orthology (KO) IDs. An interesting example of alternate enzyme usage is shown for fumarate hydratase (reaction R01082), catalyzed by a class II enzyme (EC 4.2.1.2B; K01679) in both the host and parasite. However, F. hepatica also has a Platyhelminthes-specific class I fumarate hydratase (EC 4.2.1.2A; K01676), not annotated in any of the host proteomes. Such knowledge can be leveraged to design worm specific therapies with potentially low (or no) impact on the host health.
Paper: Genomes of Fasciola hepatica from the Americas Reveal Colonization with Neorickettsia Endobacteria Related to the Agents of Potomac Horse and Human Sennetsu Fevers. Samantha N. McNulty, et al. PLoS Genet. 2017 Jan;13(1):e1006537. PMC5257007, Fig 3
Pathway figure: Genomes of Fasciola hepatica from the Americas Reveal Colonization with Neorickettsia Endobacteria Related to the Agents of Potomac Horse and Human Sennetsu Fevers
